plasma membrane
Organism: Homo sapiens
Source: LOCATE, location

Members (2438):
A4GALT, ABCA1, ABCA12, ABCA13, ABCA7, ABCB1, ABCB11, ABCB4, ABCB5, ABCC1, ABCC10, ABCC2, ABCC3, ABCC5, ABCC6, ABCC8, ABCC9, ABCE1, ABCG1, ABCG2, ABCG5, ABCG8, ABRA, ACE, ACE2, ACHE, ACKR1, ACKR2, ACSL6, ACTB, ACTL6A, ACVR1B, ACVR2A, ACVR2B, ACVRL1, ADAM10, ADAM11, ADAM12, ADAM15, ADAM17, ADAM18, ADAM19, ADAM2, ADAM21, ADAM22, ADAM28, ADAM29, ADAM33, ADAM7, ADAM8
ADAM9, ADAP1, ADAP2, ADCY1, ADCY2, ADCY4, ADCY5, ADCY6, ADCY7, ADCY8, ADCY9, ADCYAP1R1, ADD1, ADD3, ADGRA2, ADGRA3, ADGRB1, ADGRB2, ADGRB3, ADGRE1, ADGRE2, ADGRE3, ADGRE5, ADGRF5, ADGRG1, ADGRG2, ADGRL1, ADGRL4, ADI1, ADIPOR1, ADIPOR2, ADORA1, ADORA2A, ADORA2B, ADORA3, ADRA1B, ADRA1D, ADRA2B, ADRB1, ADRB2, ADRB3, ADRM1, AFAP1, AFDN, AGER, AGTR1, AGTR2, AHNAK, AJAP1, AJUBA
AK1, AKAP12, AKAP13, AKAP17A, AKAP5, AKAP7, AKR1A1, AKT1, AKT2, AKT3, AKTIP, ALCAM, ALG10, ALG10B, ALK, ALOX15, ALOX15B, ALOX5AP, ALPI, ALPL, AMHR2, AMIGO2, AMOT, AMOTL1, ANK1, ANK2, ANK3, ANKH, ANKRA2, ANKRD20A1, ANPEP, ANTXR1, ANTXR2, ANXA1, ANXA13, ANXA2, ANXA6, ANXA7, ANXA8L1, AP1G1, AP2A1, AP2A2, AP2B1, AP2M1, AP2S1, APBA3, APBB1, APC, APLNR, APLP1
APOM, APP, AQP1, AQP10, AQP2, AQP3, AQP4, AQP5, AQP6, AQP8, AQP9, ARAP3, AREG, ARF1, ARF4, ARF5, ARF6, ARFRP1, ARHGAP24, ARHGAP33, ARHGAP45, ARHGAP5, ARHGEF1, ARHGEF12, ARHGEF9, ARL6IP1, ARL6IP5, ARMCX2, ARPC1B, ARR3, ARRB1, ARRB2, ART1, ART3, ART4, ARVCF, ASAH2, ASAP2, ASGR1, ASGR2, ASH1L, ASIC2, ASIC3, ASPSCR1, ASTN1, ATP10A, ATP10B, ATP10D, ATP11B, ATP12A
ATP13A4, ATP1A1, ATP1A2, ATP1A3, ATP1A4, ATP1B1, ATP1B2, ATP1B3, ATP2B1, ATP2B2, ATP2B3, ATP2B4, ATP4A, ATP4B, ATP5F1B, ATP5IF1, ATP6AP1, ATP6AP2, ATP6V0A4, ATP6V0C, ATP6V0E1, ATP6V1A, ATP6V1E1, ATP6V1G3, ATP7A, ATP7B, ATP8B2, ATRN, ATRNL1, AVPR1A, AVPR1B, AVPR2, AXIN1, AXL, AZU1, B3GALNT1, B4GALNT2, B4GALT1, BACE1, BACE2, BAMBI, BASP1, BCAM, BCAN, BCAR1, BCL2L10, BDKRB1, BDKRB2, BEST1, BFSP1
BFSP2, BIN1, BLNK, BLOC1S6, BMPR1A, BMPR1B, BMPR2, BNIP3, BRS3, BSG, BSND, BST1, BTC, BTLA, C16orf54, C1GALT1C1, C1QBP, C1QTNF1, C3AR1, CA12, CA14, CA2, CA9, CABP1, CACNA1B, CACNA1C, CACNA1H, CACNA1I, CACNA2D1, CACNA2D2, CACNA2D3, CACNA2D4, CACNB1, CACNB2, CACNG1, CACNG2, CACNG3, CACNG4, CACNG5, CACNG6, CACNG7, CACNG8, CADM2, CADM3, CADPS, CADPS2, CALCR, CALD1, CALM1, CALM2
CALM3, CALML3, CALY, CAMK1G, CAMKV, CANX, CAPN1, CAPN10, CAPN2, CAPRIN1, CARD10, CARD11, CASK, CASR, CAV1, CAV2, CAV3, CAVIN2, CBL, CCDC70, CCDC8, CCDC88A, CCKAR, CCKBR, CCL26, CCN1, CCNB1, CCR1, CCR10, CCR3, CCR4, CCR6, CCR7, CCR8, CCR9, CD151, CD160, CD163, CD163L1, CD180, CD19, CD1A, CD1B, CD1C, CD2, CD200, CD200R1, CD207, CD209, CD22
CD226, CD24, CD247, CD27, CD274, CD276, CD28, CD300A, CD300E, CD302, CD320, CD34, CD37, CD38, CD3E, CD3G, CD4, CD40, CD44, CD46, CD47, CD48, CD5, CD52, CD53, CD58, CD59, CD6, CD63, CD68, CD69, CD7, CD70, CD72, CD74, CD79A, CD79B, CD80, CD81, CD82, CD83, CD84, CD86, CD8A, CD8B, CD9, CD93, CD96, CD99L2, CDC42
CDC42EP1, CDC42EP2, CDC42SE1, CDC42SE2, CDCP1, CDH1, CDH10, CDH12, CDH13, CDH15, CDH16, CDH17, CDH18, CDH19, CDH2, CDH20, CDH23, CDH24, CDH26, CDH3, CDH4, CDH5, CDH6, CDH7, CDH8, CDH9, CDHR1, CDHR2, CDHR5, CDON, CDR1, CDSN, CEACAM1, CEACAM4, CEACAM6, CELSR2, CELSR3, CERK, CERT1, CFC1, CFC1B, CFL1, CHIC2, CHL1, CHN1, CHN2, CHODL, CHP1, CHRM1, CHRM2
CHRM3, CHRM4, CHRM5, CHRNA1, CHRNA2, CHRNA3, CHRNA4, CHRNA5, CHRNA7, CHRNB1, CHRNB2, CHRNB3, CHRNB4, CHRNE, CHRNG, CHST7, CHUK, CLC, CLCA1, CLCA2, CLCN1, CLCN3, CLCN4, CLCN5, CLCN6, CLCN7, CLCNKB, CLDN1, CLDN11, CLDN12, CLDN14, CLDN15, CLDN16, CLDN17, CLDN18, CLDN2, CLDN3, CLDN4, CLDN5, CLDN6, CLDN7, CLDN8, CLDN9, CLEC12A, CLEC1A, CLEC1B, CLEC2B, CLEC4A, CLEC4D, CLEC4E
CLEC4F, CLEC4G, CLEC5A, CLEC6A, CLIC2, CLIC4, CLIC5, CLMP, CLN3, CLN6, CLN8, CLSTN1, CLSTN2, CLSTN3, CLTA, CLTB, CLTC, CMTM2, CMTM6, CMTM8, CNGA1, CNGA2, CNGA4, CNGB3, CNKSR2, CNNM1, CNP, CNR1, CNR2, CNTFR, CNTN1, CNTN2, CNTN4, CNTNAP1, CNTNAP3, COL13A1, COL17A1, COLEC12, COPS5, CORIN, CORO2B, CPD, CPM, CPNE6, CR1, CR2, CRB2, CRELD1, CRHBP, CRHR1
CRHR2, CRK, CRLF2, CRTAP, CSF1, CSF2RB, CSF3R, CSK, CSNK1D, CSNK1G2, CSNK2A1, CSPG4, CTAG2, CTLA4, CTNNA1, CTNNA3, CTNNB1, CTNND2, CTNS, CTSB, CTSE, CTSG, CTSS, CTTN, CUL5, CUTA, CX3CL1, CX3CR1, CXADR, CXCL16, CXCR1, CXCR4, CXCR5, CYBA, CYSLTR1, CYSLTR2, CYTH1, CYTH2, CYTH3, DAB1, DAPK1, DAPP1, DBN1, DCBLD2, DCC, DCLK1, DDR1, DGCR2, DGKA, DGKB
DGKD, DGKG, DGKQ, DGKZ, DHCR24, DHX36, DIRAS1, DIRAS2, DIRAS3, DISP1, DLG2, DLG3, DLGAP4, DLK1, DLL1, DLL3, DLL4, DLST, DMBT1, DMTN, DNAJA4, DNAJC5, DNER, DNM3, DOCK1, DOCK2, DOCK4, DOCK8, DOCK9, DOK1, DOK2, DOK6, DPM3, DPP10, DPP6, DRD1, DRD2, DRD3, DRD5, DRICH1, DRP2, DSC1, DSC2, DSC3, DSG1, DSG2, DSG3, DSG4, DSP, DST
DUOX1, DUOX2, DUOXA1, DUSP15, DVL1, DVL1P1, DYNC1H1, EBI3, EDAR, EDNRB, EFNA1, EFNA2, EFNA3, EFNA4, EFNA5, EFNB1, EFNB2, EFNB3, EGFR, EHD1, EIF2B1, EIF2D, ELANE, ELF5, ELMO1, ELMO2, ELOVL4, EMB, EMCN, EMD, EMSY, EN1, EN2, ENAH, ENG, ENO2, ENOX2, ENPP1, ENPP2, ENTPD1, ENTPD2, ENTPD3, EPB41, EPB41L1, EPB41L2, EPB41L3, EPB42, EPCAM, EPGN, EPHA2
EPHA3, EPHA4, EPHA7, EPHA8, EPHB1, EPHB2, EPHB3, EPHB4, EPHB6, EPM2A, EPN1, EPOR, EPS15, EPS8, ERAP1, ERBB2, ERBB3, ERBB4, ERBIN, EREG, ERG28, ERLIN1, ERVW-1, ESPN, ESYT1, EVL, EWSR1, EXOC2, EXOC3, EXOC4, EXOC7, EXOC8, EXOG, EXTL3, EZR, F11, F11R, F2R, F2RL1, F3, F5, FAAH, FADD, FAIM2, FAM210A, FAM234A, FAS, FCAMR, FCAR, FCER1A
FCER2, FCGR2A, FCGR2B, FCGR3A, FCGRT, FCRL2, FERMT2, FEZ1, FFAR1, FGD1, FGF2, FGFR1, FGFR2, FGFR3, FGFR4, FGFRL1, FHIT, FHL3, FIP1L1, FIS1, FLOT1, FLRT1, FLRT2, FLRT3, FLT1, FLT3, FLT3LG, FLVCR1, FLVCR2, FMN1, FNDC4, FNDC5, FOLH1, FOLR1, FOLR3, FPR1, FRS2, FRS3, FRZB, FSCN1, FSHR, FURIN, FUT4, FUT5, FUT6, FXYD1, FXYD2, FXYD3, FXYD5, FXYD6
FYN, FZD1, FZD2, FZD3, FZD7, FZD9, G3BP1, GAB2, GABARAP, GABBR1, GABRA1, GABRA3, GABRA4, GABRA5, GABRB1, GABRD, GABRE, GABRG1, GABRG2, GABRR1, GAK, GALNT8, GALR1, GAP43, GC, GCC2, GDA, GDAP1, GDE1, GDI2, GEM, GFRA1, GFRA2, GFRA3, GFRA4, GGH, GGT1, GGT5, GGT7, GGTLC2, GHR, GHRHR, GJA1, GJA3, GJA4, GJA5, GJA8, GJB1, GJB2, GJB4
GJB5, GJB6, GJC1, GJD2, GJD3, GLG1, GLP1R, GLRA2, GLRA3, GLTPD2, GMFB, GMIP, GML, GNA11, GNA12, GNA14, GNA15, GNAI1, GNAI2, GNAI3, GNAL, GNAO1, GNAQ, GNAS, GNAT1, GNAT2, GNAZ, GNB1, GNB3, GNB4, GNG10, GNG7, GNGT1, GNGT2, GNRHR, GOPC, GP1BA, GP2, GP5, GP9, GPA33, GPBAR1, GPC3, GPC4, GPC5, GPC6, GPER1, GPM6A, GPM6B, GPNMB
GPR107, GPR12, GPR132, GPR135, GPR137B, GPR143, GPR146, GPR150, GPR155, GPR173, GPR19, GPR25, GPR26, GPR31, GPR34, GPR37, GPR4, GPR42, GPR50, GPR65, GPR68, GPR85, GPRC5A, GPRC5B, GPRC5D, GPX5, GRB14, GRB2, GRB7, GRIA1, GRIA2, GRIA3, GRID2, GRIK1, GRIK2, GRIK3, GRIK4, GRIK5, GRIN1, GRIN2A, GRIN2B, GRK2, GRK3, GRK4, GRK5, GRK6, GRM1, GRM2, GRM3, GRM6
GRM7, GRPR, GSTO1, GUCY1B2, GUCY2C, GUCY2D, GYPA, GYPC, GYPE, HAS2, HAS3, HAUS1, HBEGF, HCAR3, HCK, HCN1, HCN2, HCN4, HCRTR1, HCST, HDAC11, HEPH, HFE, HGF, HHATL, HHLA2, HJV, HK1, HLA-DMA, HLA-DMB, HLA-DOA, HLA-DQA1, HLA-DQA2, HLA-DQB1, HLA-DQB2, HLA-DRA, HLA-DRB1, HLA-DRB3, HLA-DRB4, HLA-E, HLA-F, HMGB1, HMMR, HNRNPM, HPCAL1, HPN, HRAS, HRH1, HRH2, HRH4
HS3ST2, HSPA4, HSPA6, HSPA9, HSPB1, HSPB8, HSPD1, HTR1A, HTR1F, HTR2A, HTR3A, HTR4, HTR5A, HTR7, HTT, ICAM1, ICAM2, ICAM3, ICAM4, ICAM5, ICOSLG, IDE, IFITM1, IFITM3, IFNAR1, IFNAR2, IFNGR1, IFNLR1, IFRD1, IGDCC3, IGDCC4, IGF1R, IGFBP7, IGSF1, IGSF11, IGSF3, IGSF6, IGSF8, IKBKB, IL10RB, IL11RA, IL12RB1, IL13RA2, IL15RA, IL17RA, IL17RC, IL18RAP, IL1A, IL1RAPL2, IL20RA
IL21R, IL27RA, IL2RA, IL2RB, IL31RA, IL4R, IL5RA, IL6R, IL6ST, IL7R, IL9R, ILK, INO80B, INPP5A, INPP5B, INPP5J, INPP5K, INSR, INSRR, INVS, IPCEF1, IRAG1, IRAK4, ISLR, ITCH, ITGA1, ITGA10, ITGA11, ITGA2, ITGA2B, ITGA3, ITGA4, ITGA5, ITGA6, ITGA8, ITGA9, ITGAE, ITGAL, ITGAM, ITGAV, ITGAX, ITGB1, ITGB1BP2, ITGB2, ITGB3, ITGB4, ITGB5, ITGB6, ITGB8, ITM2A
ITPR2, ITPR3, ITPRID2, ITSN1, IVL, JAG1, JAG2, JAM2, JAM3, JPH1, JPH2, JPH3, JPH4, JTB, KATNAL2, KAZN, KCNA1, KCNA10, KCNA2, KCNA3, KCNA4, KCNA5, KCNA6, KCNB1, KCNB2, KCNC2, KCNC3, KCNC4, KCND2, KCND3, KCNE1, KCNE2, KCNE3, KCNF1, KCNG2, KCNG3, KCNG4, KCNH1, KCNH2, KCNH3, KCNH8, KCNIP2, KCNIP3, KCNJ1, KCNJ10, KCNJ11, KCNJ12, KCNJ14, KCNJ16, KCNJ4
KCNJ6, KCNJ8, KCNJ9, KCNK1, KCNK13, KCNK2, KCNK5, KCNMB1, KCNMB3, KCNMB4, KCNN1, KCNN2, KCNN3, KCNN4, KCNQ1, KCNQ2, KCNQ3, KCNQ4, KCNQ5, KCNS2, KCNT2, KCNV1, KCNV2, KIDINS220, KIF13A, KIF5A, KIR2DL3, KIR2DL4, KIR2DL5A, KIR2DS1, KIR2DS4, KIR3DL3, KIRREL2, KISS1R, KITLG, KL, KLHL41, KLRB1, KLRC1, KLRC4, KLRD1, KLRF1, KLRG1, KLRK1, KRAS, KREMEN1, KREMEN2, KRT1, KRT13, LAD1
LAG3, LAIR1, LALBA, LAMC1, LAMC3, LAMP1, LAMP2, LANCL2, LAPTM4B, LAT, LBP, LCAT, LCK, LCP2, LDLRAP1, LEPR, LEPROT, LEPROTL1, LETM1, LGALS1, LGALS9, LGR6, LHFPL6, LIFR, LILRA4, LILRA5, LILRA6, LILRB1, LILRB5, LIMCH1, LINGO1, LINGO2, LIPC, LIPH, LIPI, LMBR1, LMBR1L, LMTK2, LNPEP, LORICRIN, LPAR2, LPAR3, LPAR5, LPL, LRIG2, LRP1, LRP10, LRP12, LRP6, LRRC25
LRRN3, LSP1, LSR, LST1, LTA, LTB, LTB4R, LTBR, LTC4S, LTK, LVRN, LY6E, LY6G5B, LY6G6D, LY6G6F, LY86, LY9, LY96, LYN, LYVE1, M6PR, MADCAM1, MADD, MAEA, MAG, MAGED1, MAGI1, MAGI3, MAL, MALL, MAMDC2, MAN2A2, MAP1A, MAP1B, MAP2K5, MAP3K3, MAP3K7, MAP4K2, MAPK8IP3, MAPKAP1, MAPT, MARCHF2, MARCKS, MARCKSL1, MARK2, MAST1, MBOAT2, MBP, MC1R, MC2R
MC4R, MC5R, MCF2, MCHR1, MCHR2, MCOLN1, MCOLN3, MCUB, MDGA1, MEGF8, MELTF, MEN1, MEP1B, MERTK, METTL17, MFGE8, MFSD4B, MFSD6, MGAM, MIP, MKLN1, MLANA, MLC1, MMD, MME, MMP14, MMP15, MMP16, MMP17, MMP2, MMP24, MMP25, MMP9, MMRN1, MOG, MPHOSPH9, MPIG6B, MPL, MPP1, MPZ, MPZL2, MR1, MRAP, MRAS, MRC1, MRC2, MRPL28, MRPS15, MS4A1, MS4A2
MSMO1, MSN, MSR1, MST1R, MTDH, MTMR3, MTNR1A, MTOR, MTUS1, MUC1, MUC13, MUC15, MUC16, MUC4, MUSK, MYLK, MYO10, MYO1B, MYO1C, MYO1G, MYO5C, MYOF, MYPN, NAALAD2, NAALADL1, NAGPA, NALCN, NBEA, NCAM2, NCF1, NCF2, NCF4, NCKAP1L, NCL, NCLN, NCS1, NECTIN2, NECTIN3, NECTIN4, NEDD4, NEDD4L, NEO1, NEU1, NEU3, NEURL1, NF2, NFAM1, NFASC, NGFR, NHERF2
NINJ2, NIPSNAP2, NKTR, NLGN1, NLGN2, NLGN3, NLGN4X, NLN, NME2, NOS1, NOS2, NOS3, NOSTRIN, NOTCH1, NOTCH2, NOTCH3, NOXO1, NPBWR1, NPBWR2, NPC1, NPC1L1, NPDC1, NPFFR2, NPHP1, NPHS1, NPHS2, NPM1, NPR2, NPR3, NPSR1, NPTN, NPTX1, NPTX2, NPTXR, NPY1R, NQO1, NR3C1, NRAS, NRBP1, NRCAM, NRDC, NRG1, NRG3, NRN1, NRP1, NRP2, NRSN2, NRXN1, NRXN2, NRXN3
NSMAF, NTM, NTNG2, NTRK1, NTRK3, NTSR1, NTSR2, NUDT16L1, NUMB, NYX, OAS2, OCLN, OIP5, OLR1, OMA1, OPALIN, OPCML, OPN1SW, OPN3, OPN4, OPRD1, OPRK1, OPRM1, OR10A6, OR10G7, OR10J3, OR10V1, OR13C4, OR13D1, OR13H1, OR1D2, OR1E2, OR1F1, OR1G1, OR1M1, OR2A7, OR2C1, OR2G2, OR2H2, OR2K2, OR2T11, OR2T8, OR2Y1, OR3A1, OR3A2, OR3A3, OR4F6, OR4N2, OR51B4, OR51B6
OR51E1, OR51F2, OR51I1, OR51I2, OR51Q1, OR51S1, OR52A1, OR52A4P, OR52A5, OR52E4, OR52E8, OR52H1, OR52I1, OR52K1, OR52N4, OR52N5, OR56A1, OR5AN1, OR5AR1, OR5B12, OR5B2, OR5D13, OR5H6, OR6A2, OR6C1, OR6F1, OR6V1, OR7C2, OR7G3, OR8A1, OR9G1, OSBP2, OSBPL3, OSBPL6, OSBPL7, OSCAR, OSMR, OSTM1, OTOA, OTOP1, OXT, OXTR, P2RX1, P2RX2, P2RX3, P2RX4, P2RX5, P2RX6, P2RX7, P2RY1
P2RY11, P2RY12, P2RY2, P2RY4, P2RY8, PAFAH2, PAG1, PAK1, PAK6, PALM, PALM2AKAP2, PALS1, PALS2, PAM, PANX1, PANX3, PAPPA, PAQR7, PARD3B, PARD6B, PARVA, PARVG, PATE1, PATJ, PCDH1, PCDH11X, PCDH11Y, PCDH12, PCDH15, PCDH18, PCDH7, PCDH8, PCDH9, PCDHA10, PCDHA11, PCDHA2, PCDHA4, PCDHA6, PCDHA9, PCDHAC1, PCDHB14, PCDHB16, PCDHB5, PCDHB7, PCDHB8, PCDHGA11, PDCD1, PDCD1LG2, PDE3A, PDE4A
PDE6B, PDGFRA, PDGFRL, PDIA4, PDLIM5, PDPK1, PDPN, PDXDC1, PDZK1, PEBP1, PEBP4, PECAM1, PEMT, PERP, PGAP3, PGAP6, PGM5, PGRMC2, PHB1, PHEX, PHKA1, PI4K2B, PI4KB, PICALM, PIK3C2B, PIK3C2G, PIK3CG, PIK3R1, PIK3R5, PIKFYVE, PILRA, PILRB, PIP4K2B, PIP5K1A, PIP5K1C, PKD1L1, PKD1L2, PKD2, PKD2L1, PKD2L2, PKDREJ, PKHD1L1, PKN1, PKP2, PKP3, PKP4, PLA2G2F, PLA2G5, PLA2R1, PLAU
PLAUR, PLCB1, PLCD1, PLCD3, PLCD4, PLCE1, PLCL2, PLD2, PLEK2, PLEKHA1, PLEKHO1, PLIN2, PLK3, PLLP, PLP1, PLPP1, PLPP2, PLPPR1, PLPPR4, PLVAP, PLXNA1, PLXNA2, PLXNA3, PLXNB1, PLXNB2, PLXNB3, PMP2, PMP22, PNN, PON1, PON2, POR, POTEB3, POTEE, POTEG, PPAN, PPFIA1, PPFIA2, PPFIA3, PPFIBP1, PPHLN1, PPIB, PPIL2, PPL, PPP1R16B, PPP1R9B, PPP2R2B, PRDX2, PREX1, PREX2
PRIMA1, PRKCB, PRKCD, PRKCG, PRKCH, PRKCI, PRKCQ, PRKD1, PRKD2, PRKD3, PRKG2, PRKN, PRLHR, PRLR, PROCR, PRODH2, PROM1, PROM2, PRRG2, PRRG3, PRSS21, PRSS8, PRTN3, PSAP, PSCA, PSD4, PSEN1, PSKH1, PSMG1, PSTPIP1, PTAFR, PTCH1, PTCH2, PTEN, PTGDR, PTGER2, PTGER3, PTGER4, PTGFR, PTGFRN, PTGIS, PTGS2, PTK7, PTP4A2, PTP4A3, PTPN11, PTPN13, PTPN22, PTPN3, PTPN4
PTPN7, PTPRA, PTPRC, PTPRCAP, PTPRD, PTPRE, PTPRF, PTPRG, PTPRJ, PTPRK, PTPRM, PTPRN, PTPRN2, PTPRO, PTPRR, PTPRS, PTPRT, PTPRU, PTPRZ1, PVR, PWWP2B, QSOX2, RAB11B, RAB11FIP1, RAB11FIP2, RAB11FIP3, RAB11FIP5, RAB18, RAB23, RAB27A, RAB27B, RAB31, RAB3B, RAB3C, RAB3D, RAB4A, RAB5A, RAB5B, RAB6A, RAB6C, RAB8A, RAB8B, RAC2, RAF1, RALA, RALBP1, RALGDS, RALGPS2, RAMP1, RAMP2
RAMP3, RAP1A, RAP1B, RAP1GAP, RAP2B, RAPSN, RASA1, RASA4, RASD2, RASGRF1, RASGRF2, RASGRP2, RASGRP3, RASGRP4, RC3H2, RDH12, RDH8, RDX, RECK, RET, RFNG, RFTN1, RGL3, RGL4, RGMA, RGMB, RGS1, RGS10, RGS14, RGS16, RGS20, RGS3, RGS4, RGS5, RGS7, RGS8, RHBDL1, RHCE, RHCG, RHD, RHEB, RHO, RHOA, RHOB, RHOC, RHOF, RHOG, RHOJ, RHOQ, RIC8A
RIMS2, RIN1, RIPOR2, RIT1, RIT2, RNASE2, RNF139, RNF144B, RNF32, RNF5, RO60, ROBO4, ROR1, ROR2, RRAGA, RRAS2, RRH, RSC1A1, RTN4, RTN4R, RTN4RL1, RTP1, RTP4, RUFY1, RUSC1, RUVBL1, RXFP2, RXFP3, RXFP4, S100A10, S100A14, S100A7, S100A8, S100P, S1PR1, S1PR2, S1PR3, S1PR4, S1PR5, SCAMP1, SCAMP2, SCAMP3, SCARB2, SCARF1, SCFD1, SCG5, SCGN, SCIN, SCN10A, SCN11A
SCN1A, SCN1B, SCN2A, SCN2B, SCN3A, SCN3B, SCN4A, SCN5A, SCN7A, SCNN1A, SCNN1B, SCNN1D, SCNN1G, SCP2, SCRIB, SCUBE1, SCYL3, SDC1, SDC2, SDC3, SDC4, SDCBP, SDK1, SECTM1, SELE, SELENBP1, SELL, SELP, SELPLG, SEMA4A, SEMA4B, SEMA4C, SEMA4F, SEMA6A, SEMA6C, SEMA6D, SEMA7A, SEPTIN2, SEPTIN3, SEPTIN5, SERINC1, SERINC3, SERPINA5, SERPINB5, SERPINH1, SEZ6L2, SFRP4, SFTPC, SGCA, SGCB
SGCD, SGCE, SGCG, SGCZ, SGK1, SGMS1, SGMS2, SGPL1, SGSM3, SH3BGRL3, SH3KBP1, SHANK1, SHC1, SHROOM3, SIGIRR, SIGLEC1, SIGLEC11, SIGLEC15, SIGLEC6, SIGMAR1, SIRPA, SIRPB1, SIRPG, SIT1, SKAP1, SLA, SLA2, SLAMF1, SLAMF6, SLAMF7, SLC10A1, SLC12A1, SLC12A2, SLC12A4, SLC12A5, SLC12A6, SLC12A7, SLC12A8, SLC12A9, SLC13A5, SLC14A1, SLC14A2, SLC15A1, SLC16A1, SLC16A10, SLC16A2, SLC16A3, SLC16A4, SLC16A5, SLC16A8
SLC17A3, SLC17A4, SLC17A5, SLC18A2, SLC19A1, SLC19A2, SLC19A3, SLC1A1, SLC1A2, SLC1A3, SLC1A6, SLC20A2, SLC22A12, SLC22A13, SLC22A14, SLC22A16, SLC22A3, SLC22A6, SLC22A7, SLC22A9, SLC23A1, SLC23A2, SLC24A1, SLC24A2, SLC24A4, SLC26A1, SLC26A11, SLC26A2, SLC26A4, SLC26A5, SLC26A6, SLC26A7, SLC26A8, SLC27A1, SLC28A1, SLC28A2, SLC29A1, SLC29A2, SLC29A4, SLC2A11, SLC2A12, SLC2A13, SLC2A2, SLC2A3, SLC2A4, SLC2A5, SLC2A6, SLC2A8, SLC2A9, SLC30A4
SLC30A5, SLC30A8, SLC31A1, SLC34A2, SLC35B1, SLC36A1, SLC38A1, SLC38A2, SLC38A3, SLC38A4, SLC39A1, SLC39A14, SLC39A2, SLC39A3, SLC39A6, SLC39A7, SLC3A1, SLC3A2, SLC40A1, SLC44A4, SLC45A2, SLC46A2, SLC49A4, SLC4A10, SLC4A3, SLC4A4, SLC4A5, SLC4A7, SLC4A8, SLC51B, SLC52A1, SLC5A1, SLC5A2, SLC5A3, SLC5A4, SLC5A7, SLC67A1, SLC6A11, SLC6A12, SLC6A13, SLC6A14, SLC6A15, SLC6A16, SLC6A18, SLC6A19, SLC6A2, SLC6A20, SLC6A3, SLC6A4, SLC6A6
SLC6A7, SLC6A8, SLC6A9, SLC7A1, SLC7A10, SLC7A11, SLC7A13, SLC7A2, SLC7A4, SLC7A7, SLC7A8, SLC8A1, SLC8A2, SLC8A3, SLC8B1, SLC9A1, SLC9A2, SLC9A3, SLC9A5, SLC9A6, SLC9A8, SLCO1A2, SLCO1B1, SLCO1B3, SLCO1C1, SLCO3A1, SLCO4A1, SLCO4C1, SLIT2, SLITRK1, SLITRK3, SLITRK5, SLMAP, SMAD7, SMPD1, SMPD2, SNAP23, SNAP25, SNAP29, SNAP91, SNPH, SNX1, SNX15, SNX2, SNX5, SNX9, SOCS7, SOD3, SON, SORBS2
SORBS3, SORCS1, SORCS2, SORCS3, SORD, SORT1, SPAG1, SPAG9, SPAM1, SPATA31H1, SPATA9, SPECC1L, SPEF2, SPINK2, SPINT1, SPINT2, SPPL2A, SPRR1A, SPRY2, SPRY3, SPTA1, SPTBN1, SRC, SRI, SSPN, SSTR1, SSTR2, SSTR3, SSTR4, SSTR5, SSX2IP, ST14, ST6GAL1, ST6GALNAC4, ST8SIA1, ST8SIA2, ST8SIA4, STAMBPL1, STAP2, STBD1, STEAP1, STEAP2, STIM1, STIM2, STOM, STOML1, STOML2, STOML3, STON1, STON2
STT3A, STUM, STX12, STX1A, STX1B, STX2, STX3, STX4, STX6, STX8, STXBP1, STXBP2, STXBP5, STYK1, SULF1, SUSD6, SVIL, SWAP70, SYMPK, SYNE2, SYNGR3, SYNGR4, SYNJ2, SYNPO, SYNPR, SYNRG, SYPL1, SYT1, SYT14, SYT16, SYT2, SYT3, SYT5, TAB2, TACR1, TACR2, TAP1, TAPBPL, TAS1R1, TAS1R2, TAS2R1, TAS2R4, TAS2R5, TAS2R7, TAS2R8, TAS2R9, TBC1D3, TBXA2R, TCIRG1, TCL1A
TEC, TEK, TENM1, TENM3, TES, TFPI2, TGFA, TGFBR1, TGFBR2, TGFBR3, TGM2, TGOLN2, THBD, THEM4, THOP1, THSD1, THY1, TIAM1, TJAP1, TJP1, TJP3, TLCD3A, TLR1, TLR10, TLR2, TLR3, TLR4, TLR6, TLR7, TLR8, TM4SF1, TM4SF4, TM7SF3, TM9SF1, TM9SF3, TMC2, TMED1, TMED10, TMEFF1, TMEM115, TMEM33, TMEM47, TMEM50A, TMEM67, TMEM8B, TMIGD3, TMPRSS11D, TMPRSS2, TMPRSS3, TMPRSS4
TMPRSS6, TMPRSS9, TMX1, TNF, TNFRSF10B, TNFRSF10C, TNFRSF10D, TNFRSF11A, TNFRSF12A, TNFRSF13B, TNFRSF13C, TNFRSF14, TNFRSF17, TNFRSF18, TNFRSF19, TNFRSF1A, TNFRSF21, TNFRSF25, TNFRSF8, TNFRSF9, TNFSF11, TNFSF12, TNFSF13, TNFSF13B, TNFSF14, TNFSF4, TNFSF8, TNFSF9, TNMD, TNS1, TOLLIP, TPBG, TPGS1, TPM3, TPO, TPP2, TPR, TPSG1, TPTE, TRADD, TRAF3, TRAPPC4, TRAT1, TREH, TREM2, TREML1, TRHR, TRIM21, TRIP6, TRO
TRPA1, TRPC1, TRPC3, TRPC4, TRPC5, TRPM1, TRPM2, TRPM3, TRPM5, TRPM6, TRPM7, TRPV1, TRPV2, TRPV3, TRPV4, TSC2, TSHR, TSPAN6, TSPAN9, TSTD1, TTYH2, TUB, TULP3, TXLNB, TXNDC5, TYRO3, TYROBP, UBIAD1, UBXN11, ULBP3, UMOD, UMODL1, UNC119, UNC5A, UNC5B, UPK1A, UPK1B, UPK3A, UPK3B, UTP4, UTS2, UTS2R, VAMP1, VAMP2, VAMP3, VAMP5, VAMP8, VANGL2, VAPA, VAPB
VASN, VASP, VAV1, VCAM1, VCL, VDAC1, VEZT, VIL1, VIPR1, VLDLR, VNN2, VPREB1, VPREB3, VPS11, VPS13B, VPS35, VPS37C, VPS41, VSIG10, VSIG2, VSIG4, VSIR, VSNL1, VTCN1, WASF1, WBP1, WHRN, XIRP1, XK, XPNPEP2, XPR1, YAP1, YES1, ZAP70, ZG16, ZNRF1, ZNRF2, ZP3